MNXR152216: Murein lytic transglycosylase (murein4p3p) (periplasm)

Reaction: N-Acetyl-D-glucosamine(anhydrous)N-Acetylmuramyl-tripeptide + N-Acetyl-D-glucosamine(anhydrous)N-Acetylmuramyl-tetrapeptide = Two linked disacharide tetrapeptide and tripeptide murein units (uncrosslinked, middle of chain)
Mass and charge balanced.
Compounds:
- N-Acetyl-D-glucosamine(anhydrous)N-Acetylmuramyl-tripeptide (MNXM63489; biggM:anhgm3p), C34H52N6O19, charge -2, SMILES CC(=O)NC1=COC(CO)C(OC2OC(CO)C(O)C(O)C2NC(C)=O)C1OC(C)C(=O)NC(C)C(=O)NC(CCC(=O)[O-])C(=O)NC(CCCC([NH3+])C(=O)[O-])C(=O)[O-]
- N-Acetyl-D-glucosamine(anhydrous)N-Acetylmuramyl-tetrapeptide (MNXM739017; biggM:anhgm4p), C37H57N7O20, charge -2, SMILES CC(=O)NC1=COC(CO)C(OC2OC(CO)C(O)C(O)C2NC(C)=O)C1OC(C)C(=O)NC(C)C(=O)NC(CCC(=O)[O-])C(=O)NC(CCCC([NH3+])C(=O)[O-])C(=O)NC(C)C(=O)[O-]
- Two linked disacharide tetrapeptide and tripeptide murein units (uncrosslinked, middle of chain) (MNXM741016; biggM:murein4p3p), C71H109N13O39, charge -4, SMILES CC(=O)NC1=COC(CO)C(OC2OC(CO)C(OC3OC(CO)C(OC4OC(CO)C(O)C(O)C4NC(C)=O)C(OC(C)C(=O)NC(C)C(=O)NC(CCC(=O)[O-])C(=O)NC(CCCC([NH3+])C(=O)[O-])C(=O)[O-])C3NC(C)=O)C(O)C2NC(C)=O)C1OC(C)C(=O)NC(C)C(=O)NC(CCC(=O)[O-])C(=O)NC(CCCC([NH3+])C(=O)[O-])C(=O)NC(C)C(=O)[O-]

The same reaction in each source database:
- BiGG MLTGY2pp (Murein lytic transglycosylase (murein4p3p) (periplasm)): N-Acetyl-D-glucosamine(anhydrous)N-Acetylmuramyl-tripeptide + N-Acetyl-D-glucosamine(anhydrous)N-Acetylmuramyl-tetrapeptide = Two linked disacharide tetrapeptide and tripeptide murein units (uncrosslinked, middle of chain)
